Organism: Coxiella burnetii (strain RSA 493 / Nine Mile phase I)

Sub-pathway: riboflavin from 2-hydroxy-3-oxobutyl phosphate and 5-amino-6-(D-ribitylamino)uracil
Step 1 of 2: 6,7-dimethyl-8-ribityllumazine synthase, gene ribH (CBU_0648), UniProt Q83DP8, EC 2.5.1.78
  (2S)-2-hydroxy-3-oxobutyl phosphate + 5-amino-6-(D-ribitylamino)uracil = 6,7-dimethyl-8-(1-D-ribityl)lumazine + phosphate + 2 H2O + H(+) [RHEA:26152]
  Function: Catalyzes the formation of 6,7-dimethyl-8-ribityllumazine by condensation of 5-amino-6-(D-ribitylamino)uracil with 3,4-dihydroxy-2-butanone 4-phosphate. This is the penultimate step in the biosynthesis of riboflavin.
  Evidence for the pathway: by sequence model

Pathway: riboflavin biosynthesis (cofactor biosynthesis) in Coxiella burnetii (strain RSA 493 / Nine Mile phase I).
